BioModels MODEL2503040001, file Upper_airways_comp.xml: Upper_airways_comp

Compartments: Upper_airways_comp (size 1)

Species
- CTL_ln: initial 0
- CTL_ua: initial 0
- EP: initial 5.5e+06
- EP_e: initial 0
- EP_i: initial 0
- IDC: initial 2.5e+06
- Ig: initial 0
- V: initial 1000

Reactions
1. CTL_ua ->: CTL_ua => (nothing)
   rate = d_CTL * CTL_ua
2. -CTL_ln-> CTL_ua: (nothing) => CTL_ua
   modifier: CTL_ln
   rate = m_CTL_ua * delay(CTL_ln, t_CTL)
3. EP ->: EP => (nothing)
   rate = d_EP * EP
4. EP -V-> EP_e: EP => EP_e
   modifier: V (raises the rate)
   rate = i_V_EP * V * EP
5. EP_e -> EP_i: EP_e => EP_i
   rate = a_EPe_EPi * EP_e
6. -> EP: (nothing) => EP
   rate = d_EP * EP_0
7. EP_i ->: EP_i => (nothing)
   rate = d_EP_i * EP_i
8. EP_i -CTL_ua->: EP_i => (nothing)
   modifier: CTL_ua (raises the rate)
   rate = e_EPi_CTL * EP_i * CTL_ua
9. IDC ->: IDC => (nothing)
   rate = d_IDC * IDC
10. -V-> IDC: (nothing) => IDC
   modifier: V (raises the rate)
   rate = p_IDC * IDC * V / (V + s_V_IDC_recr)
11. -> IDC: (nothing) => IDC
   rate = d_IDC * IDC_0
12. V ->: V => (nothing)
   rate = d_V * V
13. V -Ig->: V => (nothing)
   modifier: Ig (raises the rate)
   rate = e_V_Ig * V * Ig
14. -EP_i-> V: (nothing) => V
   modifier: EP_i (raises the rate)
   rate = r_V_EPi * EP_i

Parameters
EP_0 = 5.5e+06; IDC_0 = 2.5e+06; a_EPe_EPi = 1.52; d_CTL = 0.05; d_EP = 0.88; d_EP_i = 0.359; d_IDC = 0.13; d_V = 0.5; e_EPi_CTL = 0.001; e_V_Ig = 0.619; i_V_EP = 1.29e-07; m_CTL_ua = 0.0126
p_IDC = 0.18; r_V_EPi = 10; s_V_IDC_recr = 7.63964e+06; t_CTL = 0.5

Events
- virus_elimination: when V < 100, set V = 0
- virus_elimination_2: when V < 100, set EP_e = 0
- virus_elimination_3: when V < 100, set EP_i = 0